small subunit ribosomal protein S21e
KEGG ortholog K02971
Symbol: RP-S21e, RPS21

[Pathways]
- Ribosome (map03010)
- Coronavirus disease - COVID-19 (map05171)

[Functional classification]
- KEGG Orthology (KO) > Brite Hierarchies > Protein families: genetic information processing > Ribosome
- Ribosome > Ribosomal proteins > Eukaryotes > Small subunit
- Ribosomal proteins [br01610.html] > Ribosomal proteins in prokaryotes and eukaryotes

[Genes in model organisms]
- Homo sapiens (human): RPS21
- Mus musculus (house mouse): Gm46494, Gm46546, Rps21
- Drosophila melanogaster (fruit fly): RpS21
- Caenorhabditis elegans (nematode): rps-21
- Saccharomyces cerevisiae (budding yeast): RPS21B, RPS21A
- Arabidopsis thaliana (thale cress): AT3G53890, AT5G27700
- Rattus norvegicus (rat): 100359505, 120100578, Rps21
- Danio rerio (zebrafish): rps21
- Schizosaccharomyces pombe (fission yeast): rps21
- Oryza sativa japonica (Japanese rice): RPS21, 4333672

[Cross-references]
- GO: 0022627

[References]
- Tabb-Massey A et al. Ribosomal proteins Rps0 and Rps21 of Saccharomyces cerevisiae have overlapping functions in the maturation of the 3' end of 18S rRNA. Nucleic Acids Res 31:6798-805 (2003) doi:10.1093/nar/gkg899
